Curated chemical-gene interactions, Comparative Toxicogenomics Database (part 3 of 16)
Organism: Mus musculus

- [2,4,4'-trichlorobiphenyl co-treated with the compound co-treated with 2,4,5,2',5'-pentachlorobiphenyl co-treated with 2,2',3',4,4',5-hexachlorobiphenyl co-treated with 2,4,5,2',4',5'-hexachlorobiphenyl co-treated with PCB 180] results in increased expression of CD276 mRNA (PMID 25510870)
- [2,4,4'-trichlorobiphenyl co-treated with the compound co-treated with 2,4,5,2',5'-pentachlorobiphenyl co-treated with 2,2',3',4,4',5-hexachlorobiphenyl co-treated with 2,4,5,2',4',5'-hexachlorobiphenyl co-treated with PCB 180] results in increased expression of CD300LD mRNA (PMID 25510870)
- [2,4,4'-trichlorobiphenyl co-treated with the compound co-treated with 2,4,5,2',5'-pentachlorobiphenyl co-treated with 2,2',3',4,4',5-hexachlorobiphenyl co-treated with 2,4,5,2',4',5'-hexachlorobiphenyl co-treated with PCB 180] results in decreased expression of CD320 mRNA (PMID 25510870)
- [2,4,4'-trichlorobiphenyl co-treated with the compound co-treated with 2,4,5,2',5'-pentachlorobiphenyl co-treated with 2,2',3',4,4',5-hexachlorobiphenyl co-treated with 2,4,5,2',4',5'-hexachlorobiphenyl co-treated with PCB 180] results in increased expression of CD6 mRNA (PMID 25510870)
- [2,4,4'-trichlorobiphenyl co-treated with the compound co-treated with 2,4,5,2',5'-pentachlorobiphenyl co-treated with 2,2',3',4,4',5-hexachlorobiphenyl co-treated with 2,4,5,2',4',5'-hexachlorobiphenyl co-treated with PCB 180] results in decreased expression of CD70 mRNA (PMID 25510870)
- [2,4,4'-trichlorobiphenyl co-treated with the compound co-treated with 2,4,5,2',5'-pentachlorobiphenyl co-treated with 2,2',3',4,4',5-hexachlorobiphenyl co-treated with 2,4,5,2',4',5'-hexachlorobiphenyl co-treated with PCB 180] results in increased expression of CD80 mRNA (PMID 25510870)
- [2,4,4'-trichlorobiphenyl co-treated with the compound co-treated with 2,4,5,2',5'-pentachlorobiphenyl co-treated with 2,2',3',4,4',5-hexachlorobiphenyl co-treated with 2,4,5,2',4',5'-hexachlorobiphenyl co-treated with PCB 180] results in decreased expression of CD8A mRNA (PMID 25510870)
- [2,4,4'-trichlorobiphenyl co-treated with the compound co-treated with 2,4,5,2',5'-pentachlorobiphenyl co-treated with 2,2',3',4,4',5-hexachlorobiphenyl co-treated with 2,4,5,2',4',5'-hexachlorobiphenyl co-treated with PCB 180] results in increased expression of CD93 mRNA (PMID 25510870)
- [2,4,4'-trichlorobiphenyl co-treated with the compound co-treated with 2,4,5,2',5'-pentachlorobiphenyl co-treated with 2,2',3',4,4',5-hexachlorobiphenyl co-treated with 2,4,5,2',4',5'-hexachlorobiphenyl co-treated with PCB 180] results in increased expression of CD96 mRNA (PMID 25510870)
- [2,4,4'-trichlorobiphenyl co-treated with the compound co-treated with 2,4,5,2',5'-pentachlorobiphenyl co-treated with 2,2',3',4,4',5-hexachlorobiphenyl co-treated with 2,4,5,2',4',5'-hexachlorobiphenyl co-treated with PCB 180] results in increased expression of CDC20 mRNA (PMID 25510870)
- [2,4,4'-trichlorobiphenyl co-treated with the compound co-treated with 2,4,5,2',5'-pentachlorobiphenyl co-treated with 2,2',3',4,4',5-hexachlorobiphenyl co-treated with 2,4,5,2',4',5'-hexachlorobiphenyl co-treated with PCB 180] results in increased expression of CDC25B mRNA (PMID 25510870)
- [2,4,4'-trichlorobiphenyl co-treated with the compound co-treated with 2,4,5,2',5'-pentachlorobiphenyl co-treated with 2,2',3',4,4',5-hexachlorobiphenyl co-treated with 2,4,5,2',4',5'-hexachlorobiphenyl co-treated with PCB 180] results in increased expression of CDC25C mRNA (PMID 25510870)
- [2,4,4'-trichlorobiphenyl co-treated with the compound co-treated with 2,4,5,2',5'-pentachlorobiphenyl co-treated with 2,2',3',4,4',5-hexachlorobiphenyl co-treated with 2,4,5,2',4',5'-hexachlorobiphenyl co-treated with PCB 180] results in decreased expression of CDC42BPA mRNA (PMID 25510870)
- [2,4,4'-trichlorobiphenyl co-treated with the compound co-treated with 2,4,5,2',5'-pentachlorobiphenyl co-treated with 2,2',3',4,4',5-hexachlorobiphenyl co-treated with 2,4,5,2',4',5'-hexachlorobiphenyl co-treated with PCB 180] results in increased expression of CDC6 mRNA (PMID 25510870)
- [2,4,4'-trichlorobiphenyl co-treated with the compound co-treated with 2,4,5,2',5'-pentachlorobiphenyl co-treated with 2,2',3',4,4',5-hexachlorobiphenyl co-treated with 2,4,5,2',4',5'-hexachlorobiphenyl co-treated with PCB 180] results in increased expression of CDCA2 mRNA (PMID 25510870)
- [2,4,4'-trichlorobiphenyl co-treated with the compound co-treated with 2,4,5,2',5'-pentachlorobiphenyl co-treated with 2,2',3',4,4',5-hexachlorobiphenyl co-treated with 2,4,5,2',4',5'-hexachlorobiphenyl co-treated with PCB 180] results in increased expression of CDCA3 mRNA (PMID 25510870)
- [2,4,4'-trichlorobiphenyl co-treated with the compound co-treated with 2,4,5,2',5'-pentachlorobiphenyl co-treated with 2,2',3',4,4',5-hexachlorobiphenyl co-treated with 2,4,5,2',4',5'-hexachlorobiphenyl co-treated with PCB 180] results in increased expression of CDCA5 mRNA (PMID 25510870)
- [2,4,4'-trichlorobiphenyl co-treated with the compound co-treated with 2,4,5,2',5'-pentachlorobiphenyl co-treated with 2,2',3',4,4',5-hexachlorobiphenyl co-treated with 2,4,5,2',4',5'-hexachlorobiphenyl co-treated with PCB 180] results in increased expression of CDCA7L mRNA (PMID 25510870)
- [2,4,4'-trichlorobiphenyl co-treated with the compound co-treated with 2,4,5,2',5'-pentachlorobiphenyl co-treated with 2,2',3',4,4',5-hexachlorobiphenyl co-treated with 2,4,5,2',4',5'-hexachlorobiphenyl co-treated with PCB 180] results in increased expression of CDCA8 mRNA (PMID 25510870)
- [2,4,4'-trichlorobiphenyl co-treated with the compound co-treated with 2,4,5,2',5'-pentachlorobiphenyl co-treated with 2,2',3',4,4',5-hexachlorobiphenyl co-treated with 2,4,5,2',4',5'-hexachlorobiphenyl co-treated with PCB 180] results in decreased expression of CDH18 mRNA (PMID 25510870)
- [2,4,4'-trichlorobiphenyl co-treated with the compound co-treated with 2,4,5,2',5'-pentachlorobiphenyl co-treated with 2,2',3',4,4',5-hexachlorobiphenyl co-treated with 2,4,5,2',4',5'-hexachlorobiphenyl co-treated with PCB 180] results in decreased expression of CDH22 mRNA (PMID 25510870)
- [2,4,4'-trichlorobiphenyl co-treated with the compound co-treated with 2,4,5,2',5'-pentachlorobiphenyl co-treated with 2,2',3',4,4',5-hexachlorobiphenyl co-treated with 2,4,5,2',4',5'-hexachlorobiphenyl co-treated with PCB 180] results in decreased expression of CDH23 mRNA (PMID 25510870)
- [2,4,4'-trichlorobiphenyl co-treated with the compound co-treated with 2,4,5,2',5'-pentachlorobiphenyl co-treated with 2,2',3',4,4',5-hexachlorobiphenyl co-treated with 2,4,5,2',4',5'-hexachlorobiphenyl co-treated with PCB 180] results in increased expression of CDH5 mRNA (PMID 25510870)
- [2,4,4'-trichlorobiphenyl co-treated with the compound co-treated with 2,4,5,2',5'-pentachlorobiphenyl co-treated with 2,2',3',4,4',5-hexachlorobiphenyl co-treated with 2,4,5,2',4',5'-hexachlorobiphenyl co-treated with PCB 180] results in decreased expression of CDH7 mRNA (PMID 25510870)
- [2,4,4'-trichlorobiphenyl co-treated with the compound co-treated with 2,4,5,2',5'-pentachlorobiphenyl co-treated with 2,2',3',4,4',5-hexachlorobiphenyl co-treated with 2,4,5,2',4',5'-hexachlorobiphenyl co-treated with PCB 180] results in decreased expression of CDH8 mRNA (PMID 25510870)
- [2,4,4'-trichlorobiphenyl co-treated with the compound co-treated with 2,4,5,2',5'-pentachlorobiphenyl co-treated with 2,2',3',4,4',5-hexachlorobiphenyl co-treated with 2,4,5,2',4',5'-hexachlorobiphenyl co-treated with PCB 180] results in increased expression of CDK1 mRNA (PMID 25510870)
- [2,4,4'-trichlorobiphenyl co-treated with the compound co-treated with 2,4,5,2',5'-pentachlorobiphenyl co-treated with 2,2',3',4,4',5-hexachlorobiphenyl co-treated with 2,4,5,2',4',5'-hexachlorobiphenyl co-treated with PCB 180] results in increased expression of CDK2 mRNA (PMID 25510870)
- [2,4,4'-trichlorobiphenyl co-treated with the compound co-treated with 2,4,5,2',5'-pentachlorobiphenyl co-treated with 2,2',3',4,4',5-hexachlorobiphenyl co-treated with 2,4,5,2',4',5'-hexachlorobiphenyl co-treated with PCB 180] results in increased expression of CDK6 mRNA (PMID 25510870)
- [2,4,4'-trichlorobiphenyl co-treated with the compound co-treated with 2,4,5,2',5'-pentachlorobiphenyl co-treated with 2,2',3',4,4',5-hexachlorobiphenyl co-treated with 2,4,5,2',4',5'-hexachlorobiphenyl co-treated with PCB 180] results in decreased expression of CDON mRNA (PMID 25510870)
- [2,4,4'-trichlorobiphenyl co-treated with the compound co-treated with 2,4,5,2',5'-pentachlorobiphenyl co-treated with 2,2',3',4,4',5-hexachlorobiphenyl co-treated with 2,4,5,2',4',5'-hexachlorobiphenyl co-treated with PCB 180] results in increased expression of CDT1 mRNA (PMID 25510870)
- [2,4,4'-trichlorobiphenyl co-treated with the compound co-treated with 2,4,5,2',5'-pentachlorobiphenyl co-treated with 2,2',3',4,4',5-hexachlorobiphenyl co-treated with 2,4,5,2',4',5'-hexachlorobiphenyl co-treated with PCB 180] results in decreased expression of CEACAM11 mRNA (PMID 25510870)
- [2,4,4'-trichlorobiphenyl co-treated with the compound co-treated with 2,4,5,2',5'-pentachlorobiphenyl co-treated with 2,2',3',4,4',5-hexachlorobiphenyl co-treated with 2,4,5,2',4',5'-hexachlorobiphenyl co-treated with PCB 180] results in increased expression of CECR2 mRNA (PMID 25510870)
- [2,4,4'-trichlorobiphenyl co-treated with the compound co-treated with 2,4,5,2',5'-pentachlorobiphenyl co-treated with 2,2',3',4,4',5-hexachlorobiphenyl co-treated with 2,4,5,2',4',5'-hexachlorobiphenyl co-treated with PCB 180] results in decreased expression of CELA1 mRNA (PMID 25510870)
- [2,4,4'-trichlorobiphenyl co-treated with the compound co-treated with 2,4,5,2',5'-pentachlorobiphenyl co-treated with 2,2',3',4,4',5-hexachlorobiphenyl co-treated with 2,4,5,2',4',5'-hexachlorobiphenyl co-treated with PCB 180] results in increased expression of CELF1 mRNA (PMID 25510870)
- [2,4,4'-trichlorobiphenyl co-treated with the compound co-treated with 2,4,5,2',5'-pentachlorobiphenyl co-treated with 2,2',3',4,4',5-hexachlorobiphenyl co-treated with 2,4,5,2',4',5'-hexachlorobiphenyl co-treated with PCB 180] results in increased expression of CELSR2 mRNA (PMID 25510870)
- [2,4,4'-trichlorobiphenyl co-treated with the compound co-treated with 2,4,5,2',5'-pentachlorobiphenyl co-treated with 2,2',3',4,4',5-hexachlorobiphenyl co-treated with 2,4,5,2',4',5'-hexachlorobiphenyl co-treated with PCB 180] results in increased expression of CELSR3 mRNA (PMID 25510870)
- [2,4,4'-trichlorobiphenyl co-treated with the compound co-treated with 2,4,5,2',5'-pentachlorobiphenyl co-treated with 2,2',3',4,4',5-hexachlorobiphenyl co-treated with 2,4,5,2',4',5'-hexachlorobiphenyl co-treated with PCB 180] results in increased expression of CEMIP mRNA (PMID 25510870)
- [2,4,4'-trichlorobiphenyl co-treated with the compound co-treated with 2,4,5,2',5'-pentachlorobiphenyl co-treated with 2,2',3',4,4',5-hexachlorobiphenyl co-treated with 2,4,5,2',4',5'-hexachlorobiphenyl co-treated with PCB 180] results in increased expression of CENPE mRNA (PMID 25510870)
- [2,4,4'-trichlorobiphenyl co-treated with the compound co-treated with 2,4,5,2',5'-pentachlorobiphenyl co-treated with 2,2',3',4,4',5-hexachlorobiphenyl co-treated with 2,4,5,2',4',5'-hexachlorobiphenyl co-treated with PCB 180] results in increased expression of CENPF mRNA (PMID 25510870)
- [2,4,4'-trichlorobiphenyl co-treated with the compound co-treated with 2,4,5,2',5'-pentachlorobiphenyl co-treated with 2,2',3',4,4',5-hexachlorobiphenyl co-treated with 2,4,5,2',4',5'-hexachlorobiphenyl co-treated with PCB 180] results in increased expression of CENPH mRNA (PMID 25510870)
- [2,4,4'-trichlorobiphenyl co-treated with the compound co-treated with 2,4,5,2',5'-pentachlorobiphenyl co-treated with 2,2',3',4,4',5-hexachlorobiphenyl co-treated with 2,4,5,2',4',5'-hexachlorobiphenyl co-treated with PCB 180] results in increased expression of CENPI mRNA (PMID 25510870)
- [2,4,4'-trichlorobiphenyl co-treated with the compound co-treated with 2,4,5,2',5'-pentachlorobiphenyl co-treated with 2,2',3',4,4',5-hexachlorobiphenyl co-treated with 2,4,5,2',4',5'-hexachlorobiphenyl co-treated with PCB 180] results in increased expression of CENPK mRNA (PMID 25510870)
- [2,4,4'-trichlorobiphenyl co-treated with the compound co-treated with 2,4,5,2',5'-pentachlorobiphenyl co-treated with 2,2',3',4,4',5-hexachlorobiphenyl co-treated with 2,4,5,2',4',5'-hexachlorobiphenyl co-treated with PCB 180] results in increased expression of CENPM mRNA (PMID 25510870)
- [2,4,4'-trichlorobiphenyl co-treated with the compound co-treated with 2,4,5,2',5'-pentachlorobiphenyl co-treated with 2,2',3',4,4',5-hexachlorobiphenyl co-treated with 2,4,5,2',4',5'-hexachlorobiphenyl co-treated with PCB 180] results in increased expression of CENPN mRNA (PMID 25510870)
- [2,4,4'-trichlorobiphenyl co-treated with the compound co-treated with 2,4,5,2',5'-pentachlorobiphenyl co-treated with 2,2',3',4,4',5-hexachlorobiphenyl co-treated with 2,4,5,2',4',5'-hexachlorobiphenyl co-treated with PCB 180] results in increased expression of CENPP mRNA (PMID 25510870)
- [2,4,4'-trichlorobiphenyl co-treated with the compound co-treated with 2,4,5,2',5'-pentachlorobiphenyl co-treated with 2,2',3',4,4',5-hexachlorobiphenyl co-treated with 2,4,5,2',4',5'-hexachlorobiphenyl co-treated with PCB 180] results in decreased expression of CENPS mRNA (PMID 25510870)
- [2,4,4'-trichlorobiphenyl co-treated with the compound co-treated with 2,4,5,2',5'-pentachlorobiphenyl co-treated with 2,2',3',4,4',5-hexachlorobiphenyl co-treated with 2,4,5,2',4',5'-hexachlorobiphenyl co-treated with PCB 180] results in increased expression of CENPU mRNA (PMID 25510870)
- [2,4,4'-trichlorobiphenyl co-treated with the compound co-treated with 2,4,5,2',5'-pentachlorobiphenyl co-treated with 2,2',3',4,4',5-hexachlorobiphenyl co-treated with 2,4,5,2',4',5'-hexachlorobiphenyl co-treated with PCB 180] results in increased expression of CEP164 mRNA (PMID 25510870)
- [2,4,4'-trichlorobiphenyl co-treated with the compound co-treated with 2,4,5,2',5'-pentachlorobiphenyl co-treated with 2,2',3',4,4',5-hexachlorobiphenyl co-treated with 2,4,5,2',4',5'-hexachlorobiphenyl co-treated with PCB 180] results in decreased expression of CEP295 mRNA (PMID 25510870)
- [2,4,4'-trichlorobiphenyl co-treated with the compound co-treated with 2,4,5,2',5'-pentachlorobiphenyl co-treated with 2,2',3',4,4',5-hexachlorobiphenyl co-treated with 2,4,5,2',4',5'-hexachlorobiphenyl co-treated with PCB 180] results in increased expression of CEP55 mRNA (PMID 25510870)
- [2,4,4'-trichlorobiphenyl co-treated with the compound co-treated with 2,4,5,2',5'-pentachlorobiphenyl co-treated with 2,2',3',4,4',5-hexachlorobiphenyl co-treated with 2,4,5,2',4',5'-hexachlorobiphenyl co-treated with PCB 180] results in decreased expression of CERS3 mRNA (PMID 25510870)
- [2,4,4'-trichlorobiphenyl co-treated with the compound co-treated with 2,4,5,2',5'-pentachlorobiphenyl co-treated with 2,2',3',4,4',5-hexachlorobiphenyl co-treated with 2,4,5,2',4',5'-hexachlorobiphenyl co-treated with PCB 180] results in decreased expression of CES1E mRNA (PMID 25510870)
- [2,4,4'-trichlorobiphenyl co-treated with the compound co-treated with 2,4,5,2',5'-pentachlorobiphenyl co-treated with 2,2',3',4,4',5-hexachlorobiphenyl co-treated with 2,4,5,2',4',5'-hexachlorobiphenyl co-treated with PCB 180] results in decreased expression of CFC1 mRNA (PMID 25510870)
- [2,4,4'-trichlorobiphenyl co-treated with the compound co-treated with 2,4,5,2',5'-pentachlorobiphenyl co-treated with 2,2',3',4,4',5-hexachlorobiphenyl co-treated with 2,4,5,2',4',5'-hexachlorobiphenyl co-treated with PCB 180] results in increased expression of CHAF1A mRNA (PMID 25510870)
- [2,4,4'-trichlorobiphenyl co-treated with the compound co-treated with 2,4,5,2',5'-pentachlorobiphenyl co-treated with 2,2',3',4,4',5-hexachlorobiphenyl co-treated with 2,4,5,2',4',5'-hexachlorobiphenyl co-treated with PCB 180] results in increased expression of CHAF1B mRNA (PMID 25510870)
- [2,4,4'-trichlorobiphenyl co-treated with the compound co-treated with 2,4,5,2',5'-pentachlorobiphenyl co-treated with 2,2',3',4,4',5-hexachlorobiphenyl co-treated with 2,4,5,2',4',5'-hexachlorobiphenyl co-treated with PCB 180] results in decreased expression of CHN2 mRNA (PMID 25510870)
- [2,4,4'-trichlorobiphenyl co-treated with the compound co-treated with 2,4,5,2',5'-pentachlorobiphenyl co-treated with 2,2',3',4,4',5-hexachlorobiphenyl co-treated with 2,4,5,2',4',5'-hexachlorobiphenyl co-treated with PCB 180] results in increased expression of CHRM1 mRNA (PMID 25510870)
- [2,4,4'-trichlorobiphenyl co-treated with the compound co-treated with 2,4,5,2',5'-pentachlorobiphenyl co-treated with 2,2',3',4,4',5-hexachlorobiphenyl co-treated with 2,4,5,2',4',5'-hexachlorobiphenyl co-treated with PCB 180] results in decreased expression of CHRNA10 mRNA (PMID 25510870)
- [2,4,4'-trichlorobiphenyl co-treated with the compound co-treated with 2,4,5,2',5'-pentachlorobiphenyl co-treated with 2,2',3',4,4',5-hexachlorobiphenyl co-treated with 2,4,5,2',4',5'-hexachlorobiphenyl co-treated with PCB 180] results in increased expression of CHRNA3 mRNA (PMID 25510870)
- [2,4,4'-trichlorobiphenyl co-treated with the compound co-treated with 2,4,5,2',5'-pentachlorobiphenyl co-treated with 2,2',3',4,4',5-hexachlorobiphenyl co-treated with 2,4,5,2',4',5'-hexachlorobiphenyl co-treated with PCB 180] results in increased expression of CHST15 mRNA (PMID 25510870)
- [2,4,4'-trichlorobiphenyl co-treated with the compound co-treated with 2,4,5,2',5'-pentachlorobiphenyl co-treated with 2,2',3',4,4',5-hexachlorobiphenyl co-treated with 2,4,5,2',4',5'-hexachlorobiphenyl co-treated with PCB 180] results in decreased expression of CHURC1 mRNA (PMID 25510870)
- [2,4,4'-trichlorobiphenyl co-treated with the compound co-treated with 2,4,5,2',5'-pentachlorobiphenyl co-treated with 2,2',3',4,4',5-hexachlorobiphenyl co-treated with 2,4,5,2',4',5'-hexachlorobiphenyl co-treated with PCB 180] results in decreased expression of CILP mRNA (PMID 25510870)
- [2,4,4'-trichlorobiphenyl co-treated with the compound co-treated with 2,4,5,2',5'-pentachlorobiphenyl co-treated with 2,2',3',4,4',5-hexachlorobiphenyl co-treated with 2,4,5,2',4',5'-hexachlorobiphenyl co-treated with PCB 180] results in increased expression of CISH mRNA (PMID 25510870)
- [2,4,4'-trichlorobiphenyl co-treated with the compound co-treated with 2,4,5,2',5'-pentachlorobiphenyl co-treated with 2,2',3',4,4',5-hexachlorobiphenyl co-treated with 2,4,5,2',4',5'-hexachlorobiphenyl co-treated with PCB 180] results in increased expression of CKAP2 mRNA (PMID 25510870)
- [2,4,4'-trichlorobiphenyl co-treated with the compound co-treated with 2,4,5,2',5'-pentachlorobiphenyl co-treated with 2,2',3',4,4',5-hexachlorobiphenyl co-treated with 2,4,5,2',4',5'-hexachlorobiphenyl co-treated with PCB 180] results in increased expression of CKAP2L mRNA (PMID 25510870)
- [2,4,4'-trichlorobiphenyl co-treated with the compound co-treated with 2,4,5,2',5'-pentachlorobiphenyl co-treated with 2,2',3',4,4',5-hexachlorobiphenyl co-treated with 2,4,5,2',4',5'-hexachlorobiphenyl co-treated with PCB 180] results in increased expression of CKAP4 mRNA (PMID 25510870)
- [2,4,4'-trichlorobiphenyl co-treated with the compound co-treated with 2,4,5,2',5'-pentachlorobiphenyl co-treated with 2,2',3',4,4',5-hexachlorobiphenyl co-treated with 2,4,5,2',4',5'-hexachlorobiphenyl co-treated with PCB 180] results in increased expression of CKLF mRNA (PMID 25510870)
- [2,4,4'-trichlorobiphenyl co-treated with the compound co-treated with 2,4,5,2',5'-pentachlorobiphenyl co-treated with 2,2',3',4,4',5-hexachlorobiphenyl co-treated with 2,4,5,2',4',5'-hexachlorobiphenyl co-treated with PCB 180] results in increased expression of CKS2 mRNA (PMID 25510870)
- [2,4,4'-trichlorobiphenyl co-treated with the compound co-treated with 2,4,5,2',5'-pentachlorobiphenyl co-treated with 2,2',3',4,4',5-hexachlorobiphenyl co-treated with 2,4,5,2',4',5'-hexachlorobiphenyl co-treated with PCB 180] results in decreased expression of CLDN2 mRNA (PMID 25510870)
- [2,4,4'-trichlorobiphenyl co-treated with the compound co-treated with 2,4,5,2',5'-pentachlorobiphenyl co-treated with 2,2',3',4,4',5-hexachlorobiphenyl co-treated with 2,4,5,2',4',5'-hexachlorobiphenyl co-treated with PCB 180] results in decreased expression of CLDN4 mRNA (PMID 25510870)
- [2,4,4'-trichlorobiphenyl co-treated with the compound co-treated with 2,4,5,2',5'-pentachlorobiphenyl co-treated with 2,2',3',4,4',5-hexachlorobiphenyl co-treated with 2,4,5,2',4',5'-hexachlorobiphenyl co-treated with PCB 180] results in increased expression of CLEC12B mRNA (PMID 25510870)
- [2,4,4'-trichlorobiphenyl co-treated with the compound co-treated with 2,4,5,2',5'-pentachlorobiphenyl co-treated with 2,2',3',4,4',5-hexachlorobiphenyl co-treated with 2,4,5,2',4',5'-hexachlorobiphenyl co-treated with PCB 180] results in increased expression of CLEC5A mRNA (PMID 25510870)
- [2,4,4'-trichlorobiphenyl co-treated with the compound co-treated with 2,4,5,2',5'-pentachlorobiphenyl co-treated with 2,2',3',4,4',5-hexachlorobiphenyl co-treated with 2,4,5,2',4',5'-hexachlorobiphenyl co-treated with PCB 180] results in increased expression of CLEC7A mRNA (PMID 25510870)
- [2,4,4'-trichlorobiphenyl co-treated with the compound co-treated with 2,4,5,2',5'-pentachlorobiphenyl co-treated with 2,2',3',4,4',5-hexachlorobiphenyl co-treated with 2,4,5,2',4',5'-hexachlorobiphenyl co-treated with PCB 180] results in increased expression of CLHC1 mRNA (PMID 25510870)
- [2,4,4'-trichlorobiphenyl co-treated with the compound co-treated with 2,4,5,2',5'-pentachlorobiphenyl co-treated with 2,2',3',4,4',5-hexachlorobiphenyl co-treated with 2,4,5,2',4',5'-hexachlorobiphenyl co-treated with PCB 180] results in increased expression of CLMP mRNA (PMID 25510870)
- [2,4,4'-trichlorobiphenyl co-treated with the compound co-treated with 2,4,5,2',5'-pentachlorobiphenyl co-treated with 2,2',3',4,4',5-hexachlorobiphenyl co-treated with 2,4,5,2',4',5'-hexachlorobiphenyl co-treated with PCB 180] results in decreased expression of CLRN2 mRNA (PMID 25510870)
- [2,4,4'-trichlorobiphenyl co-treated with the compound co-treated with 2,4,5,2',5'-pentachlorobiphenyl co-treated with 2,2',3',4,4',5-hexachlorobiphenyl co-treated with 2,4,5,2',4',5'-hexachlorobiphenyl co-treated with PCB 180] results in decreased expression of CLRN3 mRNA (PMID 25510870)
- [2,4,4'-trichlorobiphenyl co-treated with the compound co-treated with 2,4,5,2',5'-pentachlorobiphenyl co-treated with 2,2',3',4,4',5-hexachlorobiphenyl co-treated with 2,4,5,2',4',5'-hexachlorobiphenyl co-treated with PCB 180] results in increased expression of CLSPN mRNA (PMID 25510870)
- [2,4,4'-trichlorobiphenyl co-treated with the compound co-treated with 2,4,5,2',5'-pentachlorobiphenyl co-treated with 2,2',3',4,4',5-hexachlorobiphenyl co-treated with 2,4,5,2',4',5'-hexachlorobiphenyl co-treated with PCB 180] results in decreased expression of CMA1 mRNA (PMID 25510870)
- [2,4,4'-trichlorobiphenyl co-treated with the compound co-treated with 2,4,5,2',5'-pentachlorobiphenyl co-treated with 2,2',3',4,4',5-hexachlorobiphenyl co-treated with 2,4,5,2',4',5'-hexachlorobiphenyl co-treated with PCB 180] results in decreased expression of CMPK2 mRNA (PMID 25510870)
- [2,4,4'-trichlorobiphenyl co-treated with the compound co-treated with 2,4,5,2',5'-pentachlorobiphenyl co-treated with 2,2',3',4,4',5-hexachlorobiphenyl co-treated with 2,4,5,2',4',5'-hexachlorobiphenyl co-treated with PCB 180] results in decreased expression of CNNM3 mRNA (PMID 25510870)
- [2,4,4'-trichlorobiphenyl co-treated with the compound co-treated with 2,4,5,2',5'-pentachlorobiphenyl co-treated with 2,2',3',4,4',5-hexachlorobiphenyl co-treated with 2,4,5,2',4',5'-hexachlorobiphenyl co-treated with PCB 180] results in increased expression of CNPY1 mRNA (PMID 25510870)
- [2,4,4'-trichlorobiphenyl co-treated with the compound co-treated with 2,4,5,2',5'-pentachlorobiphenyl co-treated with 2,2',3',4,4',5-hexachlorobiphenyl co-treated with 2,4,5,2',4',5'-hexachlorobiphenyl co-treated with PCB 180] results in decreased expression of CNTLN mRNA (PMID 25510870)
- [2,4,4'-trichlorobiphenyl co-treated with the compound co-treated with 2,4,5,2',5'-pentachlorobiphenyl co-treated with 2,2',3',4,4',5-hexachlorobiphenyl co-treated with 2,4,5,2',4',5'-hexachlorobiphenyl co-treated with PCB 180] results in increased expression of CNTN2 mRNA (PMID 25510870)
- [2,4,4'-trichlorobiphenyl co-treated with the compound co-treated with 2,4,5,2',5'-pentachlorobiphenyl co-treated with 2,2',3',4,4',5-hexachlorobiphenyl co-treated with 2,4,5,2',4',5'-hexachlorobiphenyl co-treated with PCB 180] results in decreased expression of CNTN4 mRNA (PMID 25510870)
- [2,4,4'-trichlorobiphenyl co-treated with the compound co-treated with 2,4,5,2',5'-pentachlorobiphenyl co-treated with 2,2',3',4,4',5-hexachlorobiphenyl co-treated with 2,4,5,2',4',5'-hexachlorobiphenyl co-treated with PCB 180] results in decreased expression of CNTNAP2 mRNA (PMID 25510870)
- [2,4,4'-trichlorobiphenyl co-treated with the compound co-treated with 2,4,5,2',5'-pentachlorobiphenyl co-treated with 2,2',3',4,4',5-hexachlorobiphenyl co-treated with 2,4,5,2',4',5'-hexachlorobiphenyl co-treated with PCB 180] results in decreased expression of CNTNAP5B mRNA (PMID 25510870)
- [2,4,4'-trichlorobiphenyl co-treated with the compound co-treated with 2,4,5,2',5'-pentachlorobiphenyl co-treated with 2,2',3',4,4',5-hexachlorobiphenyl co-treated with 2,4,5,2',4',5'-hexachlorobiphenyl co-treated with PCB 180] results in increased expression of CNTRL mRNA (PMID 25510870)
- [2,4,4'-trichlorobiphenyl co-treated with the compound co-treated with 2,4,5,2',5'-pentachlorobiphenyl co-treated with 2,2',3',4,4',5-hexachlorobiphenyl co-treated with 2,4,5,2',4',5'-hexachlorobiphenyl co-treated with PCB 180] results in increased expression of CNTROB mRNA (PMID 25510870)
- [2,4,4'-trichlorobiphenyl co-treated with the compound co-treated with 2,4,5,2',5'-pentachlorobiphenyl co-treated with 2,2',3',4,4',5-hexachlorobiphenyl co-treated with 2,4,5,2',4',5'-hexachlorobiphenyl co-treated with PCB 180] results in decreased expression of COA5 mRNA (PMID 25510870)
- [2,4,4'-trichlorobiphenyl co-treated with the compound co-treated with 2,4,5,2',5'-pentachlorobiphenyl co-treated with 2,2',3',4,4',5-hexachlorobiphenyl co-treated with 2,4,5,2',4',5'-hexachlorobiphenyl co-treated with PCB 180] results in decreased expression of COCH mRNA (PMID 25510870)
- [2,4,4'-trichlorobiphenyl co-treated with the compound co-treated with 2,4,5,2',5'-pentachlorobiphenyl co-treated with 2,2',3',4,4',5-hexachlorobiphenyl co-treated with 2,4,5,2',4',5'-hexachlorobiphenyl co-treated with PCB 180] results in increased expression of COG5 mRNA (PMID 25510870)
- [2,4,4'-trichlorobiphenyl co-treated with the compound co-treated with 2,4,5,2',5'-pentachlorobiphenyl co-treated with 2,2',3',4,4',5-hexachlorobiphenyl co-treated with 2,4,5,2',4',5'-hexachlorobiphenyl co-treated with PCB 180] results in increased expression of COG7 mRNA (PMID 25510870)
- [2,4,4'-trichlorobiphenyl co-treated with the compound co-treated with 2,4,5,2',5'-pentachlorobiphenyl co-treated with 2,2',3',4,4',5-hexachlorobiphenyl co-treated with 2,4,5,2',4',5'-hexachlorobiphenyl co-treated with PCB 180] results in increased expression of COL11A1 mRNA (PMID 25510870)
- [2,4,4'-trichlorobiphenyl co-treated with the compound co-treated with 2,4,5,2',5'-pentachlorobiphenyl co-treated with 2,2',3',4,4',5-hexachlorobiphenyl co-treated with 2,4,5,2',4',5'-hexachlorobiphenyl co-treated with PCB 180] results in decreased expression of COL12A1 mRNA (PMID 25510870)
- [2,4,4'-trichlorobiphenyl co-treated with the compound co-treated with 2,4,5,2',5'-pentachlorobiphenyl co-treated with 2,2',3',4,4',5-hexachlorobiphenyl co-treated with 2,4,5,2',4',5'-hexachlorobiphenyl co-treated with PCB 180] results in decreased expression of COL24A1 mRNA (PMID 25510870)
- [2,4,4'-trichlorobiphenyl co-treated with the compound co-treated with 2,4,5,2',5'-pentachlorobiphenyl co-treated with 2,2',3',4,4',5-hexachlorobiphenyl co-treated with 2,4,5,2',4',5'-hexachlorobiphenyl co-treated with PCB 180] results in increased expression of COL6A3 mRNA (PMID 25510870)
- [2,4,4'-trichlorobiphenyl co-treated with the compound co-treated with 2,4,5,2',5'-pentachlorobiphenyl co-treated with 2,2',3',4,4',5-hexachlorobiphenyl co-treated with 2,4,5,2',4',5'-hexachlorobiphenyl co-treated with PCB 180] results in decreased expression of COPS9 mRNA (PMID 25510870)
- [2,4,4'-trichlorobiphenyl co-treated with the compound co-treated with 2,4,5,2',5'-pentachlorobiphenyl co-treated with 2,2',3',4,4',5-hexachlorobiphenyl co-treated with 2,4,5,2',4',5'-hexachlorobiphenyl co-treated with PCB 180] results in decreased expression of COPZ2 mRNA (PMID 25510870)
- [2,4,4'-trichlorobiphenyl co-treated with the compound co-treated with 2,4,5,2',5'-pentachlorobiphenyl co-treated with 2,2',3',4,4',5-hexachlorobiphenyl co-treated with 2,4,5,2',4',5'-hexachlorobiphenyl co-treated with PCB 180] results in decreased expression of CORO2A mRNA (PMID 25510870)

Compound: 2,5,2',5'-tetrachlorobiphenyl (MeSH C009407)
